RHEA:44576: 4-hydroxy-3-polyprenylbenzoate decarboxylase

Enzyme classification: EC 4.1.1.98, 4-hydroxy-3-polyprenylbenzoate decarboxylase
Equation: 4-hydroxy-3-(all-trans-nonaprenyl)benzoate + H(+) = 2-all-trans-nonaprenylphenol + CO2
Left side:
- 4-hydroxy-3-(all-trans-nonaprenyl)benzoate [4-hydroxy-3-all-trans-nonaprenylbenzoate]: CHEBI:84502; formula C52H77O3, charge -1; SMILES CC(C)=CCC/C(C)=C/CC/C(C)=C/CC/C(C)=C/CC/C(C)=C/CC/C(C)=C/CC/C(C)=C/CC/C(C)=C/CC/C(C)=C/Cc1cc(C(=O)[O-])ccc1O
- H(+) [hydron]: CHEBI:15378; formula H, charge 1; SMILES [H+]
Right side:
- 2-all-trans-nonaprenylphenol: CHEBI:84510; formula C51H78O, charge 0; SMILES CC(C)=CCC/C(C)=C/CC/C(C)=C/CC/C(C)=C/CC/C(C)=C/CC/C(C)=C/CC/C(C)=C/CC/C(C)=C/CC/C(C)=C/Cc1ccccc1O
- CO2 [carbon dioxide]: CHEBI:16526; formula CO2, charge 0; SMILES O=C=O
Reaction SMILES (left to right): CC(C)=CCC/C(C)=C/CC/C(C)=C/CC/C(C)=C/CC/C(C)=C/CC/C(C)=C/CC/C(C)=C/CC/C(C)=C/CC/C(C)=C/CC1=CC(C(=O)[O-])=CC=C1O.[H+]>>CC(C)=CCC/C(C)=C/CC/C(C)=C/CC/C(C)=C/CC/C(C)=C/CC/C(C)=C/CC/C(C)=C/CC/C(C)=C/CC/C(C)=C/CC1=CC=CC=C1O.O=C=O
Status: approved, chemically balanced.
Gene Ontology function: GO:0008694 4-hydroxy-3-polyprenylbenzoate decarboxylase activity
Cross-references: MetaCyc RXN-9238
Specific form of: a 4-hydroxy-3-(all-trans-polyprenyl)benzoate + H(+) = a 2-(all-trans-polyprenyl)phenol + CO2 (RHEA:41680)
